Organism: Homo sapiens
Source: Surfaceome, subclasses

Members (23):
1. CDHR1, CDHR2, CDHR4, CDHR5, DCHS1, DCHS2, FAT1, FAT2, FAT3, FAT4, PCDH1, PCDH10, PCDH11X, PCDH11Y, PCDH12, PCDH15, PCDH17, PCDH18, PCDH19, PCDH20, PCDH7, PCDH8, PCDH9

Category: ProtocadherinsOther;StructuralAndAdhesion